Pathway figure: Tumour Microenvironment after Radiotherapy: Mechanisms of Resistance and Recurrence
Paper: The Tumour Microenvironment after Radiotherapy: Mechanisms of Resistance and Recurrence. Holly E. Barker, et al. Nat Rev Cancer. ;15(7):409-425. PMC4896389, Figure 4
Text mining of the figure suggests these Homo sapiens genes: ASB1, TGFBR1, VEGFA, PIGF, CXCL12, CXCR4, CXCL10, CXCL9, CXCL11, CXCL16, CD28, CD80, CD86, HGF, TAM

Caption: After radiotherapy, there are numerous potential targets within the tumour microenvironment (TME) whose modulation may lead to radiosensitisation. These are categorised broadly by area of biological effect — a) hypoxia, b) fibrosis and CAF related, and c) immune — and their actions portrayed in relation to the effects of radiotherapy on the TME summarised in . Ongoing clinical trials addressing these in combination with radiotherapy are addressed in the .a) Hypoxia targets can be further subdivided into those that affect endothelial cell survival (for example, targeting integrins), that normalise vasculature (for example, antagonising VEGF), that prevent vasculogenesis (for example, targeting CXCL12 recruitment of endothelial progenitor cells), that alter oxygen delivery (for example, ARCON therapy–), or that alter HIF-1α signalling (for example, the HIF-1α inhibitor YC-1).b) Fibrosis targets can be sub-categorised into those that affect stromal activation (for example, by inhibition of growth factors by suramin), that affect ECM remodelling (for example, targeting TN-C with the antibody 81C6, ), or that affect TGF-β signalling (for example, by targeting its receptor TGF-βR1 with the inhibitor SD-208).c) Immune targets can be divided into those that prime dendritic cells (for example, the TLR7 agonist imiquimod), that affect T-cell checkpoint co-stimulation (for example, the anti-CTLA-4 antibody ipilumimab, , ), that affect T-cell exhaustion (for example, the anti-PD-1 antibody Pembrolizumab) or that affect T-cell recruitment (for example, targeting the chemokine CXCL16). Oncoviruses are also an immunomodulatory stimulus and can be used to affect multiple aspects of the immune pathway in the irradiated TME (for example, GM-CSF-expressing herpes simplex virus, ).
